germicidin biosynthetic gene cluster from Streptomyces argillaceus (MIBiG BGC0001454)

Organism: Streptomyces argillaceus (NCBI taxon 41951)
Biosynthetic class: other
Locus: LT989884.1
Annotation: completeness unknown, quality questionable.

Compounds
- germicidin: C11H16O3, 196.1099 Da; SMILES CCC(C)C1=CC(O)=C(CC)C(=O)O1; bioactivity: inhibitor; database ids npatlas:NPA010967

Genes, in cluster order
- gcsA: germicidin synthase. predicted role: biosynthetic; domains Chal_sti_synt_N

References: PMID 29795673